Organism: Streptococcus pyogenes serotype M49 (strain NZ131)

Sub-pathway: D-alanine from L-alanine
Step 1 of 1: Alanine racemase, gene alr (Spy49_1408c), UniProt B5XI21, EC 5.1.1.1
  L-alanine = D-alanine [RHEA:20249]
  Cofactors: pyridoxal 5'-phosphate
  Evidence for the pathway: by sequence model

Pathway: D-alanine biosynthesis (amino-acid biosynthesis) in Streptococcus pyogenes serotype M49 (strain NZ131).
